Pathway: L-asparagine biosynthesis
Organism: Bacillus anthracis

Class: Amino-acid biosynthesis

Sub-pathway: L-asparagine from L-aspartate (ammonia route)
Step 1 of 1: Aspartate--ammonia ligase, gene asnA (BA_1808), UniProt Q81S64, EC 6.3.1.1
  L-aspartate + NH4(+) + ATP = L-asparagine + AMP + diphosphate + H(+) [RHEA:11372]
  Location: Cytoplasm
  Evidence for the pathway: by sequence model
